Category: alpha-Dystroglycanopathies
Organism: Homo sapiens
Source: DisGeNet, disease

Members (14):
1. B3GALNT2, B4GAT1, CRPPA, DAG1, FKRP, FKTN, GMPPB, LARGE1, POMGNT1, POMGNT2, POMK, POMT1, POMT2, RXYLT1